Organism: Homo sapiens

Regulation collected from pathway and interaction resources:
1. IL20RA (Interleukin-20 receptor subunit alpha) acts on [this gene product] [Cellinker; PMID 32589946]
2. AR (Androgen receptor) regulates transcription of [this gene product] [HTRIdb; PMID 20610535]

Intercellular roles and location: adhesion, cell adhesion, ecm, intracellular, plasma membrane, receptor regulator, secreted, transmembrane

Target: LYPD6
Identifier: Q86Y78
Protein name: Ly6/PLAUR domain-containing protein 6